ZNF589 (Homo sapiens): relations recorded in Comparative Toxicogenomics Database
Pathway Commons computed the links between genes from records about chemicals. Many just mean that two genes share a chemical or a treatment in the cited papers.

ZNF589 has its expression controlled by INS [PMID 28628672]; NOG [PMID 27188386].
ZNF589 is affected by 3-isobutyl-1-methyl-7H-xanthine [PMID 28628672]; 4,4'-sulfonyldiphenol [PMID 28628672]; FR900359 [PMID 37730182]; Lactic Acid [PMID 30851411]; S-(1,2-dichlorovinyl)-L-cysteine [PMID 35811015]; acrolein [PMID 32699268]; all-trans-retinoic acid [PMID 21934132]; alpha-pinene [PMID 32699268]; antimycin A [PMID 33512557]; azoxystrobin [PMID 33512557]; benzo[a]pyrene [PMID 20064835]; cisplatin [PMID 27392435, 27594783]; copper(II) sulfate [PMID 19549813]; curcumin [PMID 18421014]; deguelin [PMID 33512557]; dexamethasone [PMID 28628672]; dorsomorphin [PMID 27188386]; doxorubicin [PMID 29803840]; entinostat [PMID 26272509, 27188386]; formaldehyde [PMID 23649840]; geraniol [PMID 27683099]; gold molecular entity [PMID 34973136]; indometacin [PMID 28628672]; leflunomide [PMID 28988120]; lipopolysaccharide [PMID 35811015].
ZNF589 is affected by methyl methanesulfonate [PMID 23649840]; methylmercury chloride [PMID 28001369]; ozone [PMID 32699268, 35430440]; phenylmercury acetate [PMID 26272509, 27188386]; progesterone [PMID 21540246]; rotenone [PMID 33512557]; silicon dioxide [PMID 25895662]; tebufenpyrad [PMID 33512557]; testosterone [PMID 33359661]; urethane [PMID 28818685]; volatile organic compound [PMID 32699268]; vorinostat [PMID 27188386].